MNXR162511: Diacylglycerol Cholinephosphotransferase

Reaction: CMP + phosphatidylethanolamine = CDP-ethanolamine + 1,2-Diacyl-sn-glycerol (didodecanoyl, n-C12:0)
Not balanced or not checked.
Compounds:
- CMP (MNXM1103302; chebi:60377), C9H12N3O8P, charge -2, SMILES NC1=NC(=O)N([C@@H]2O[C@H](COP(=O)([O-])[O-])[C@@H](O)[C@H]2O)C=C1
- phosphatidylethanolamine (MNXM115; chebi:16038), C7H12NO8P*2, charge 0, SMILES [*]C(=O)OCC(COP(=O)(O)OCCN)OC([*])=O
- CDP-ethanolamine (MNXM1103456; chebi:57876), C11H19N4O11P2, charge -1, SMILES NC1=NC(=O)N([C@@H]2O[C@H](COP(=O)([O-])OP(=O)([O-])OCC[NH3+])[C@@H](O)[C@H]2O)C=C1
- 1,2-Diacyl-sn-glycerol (didodecanoyl, n-C12:0) (MNXM4939; biggM:12dgr120), C27H52O5, charge 0, SMILES CCCCCCCCCCCC(=O)OCC(CO)OC(=O)CCCCCCCCCCC

The same reaction in each source database:
- BiGG RE3267E (Diacylglycerol Cholinephosphotransferase): CMP C9H12N3O8P + H+ + Phosphatidylethanolamine (homo sapiens) = CDPethanolamine C11H19N4O11P2 + 1,2-Diacyl-sn-glycerol (didodecanoyl, n-C12:0)
